Schematic model illustrating the signaling pathway by which ANG reduces the inflammatory responses involving Myd88 and the nuclear translocation of NFKB in LPS induced EIU
The Anti-Inflammatory Effects of Angiogenin in an Endotoxin Induced Uveitis in Rats. Jihae Park, et al. Int J Mol Sci. 2020 Jan;21(2):413. PMC7014170, F5

Schematic model illustrating the signaling pathway by which ANG reduces the inflammatory responses involving Myd88 and the nuclear translocation of NF-κB in LPS induced EIU. A possible direct internalization of ANG and the subsequent downregulation of Myd88 and nuclear translocation of NF-κB result in the reduced mRNA expression of proinflammatory cytokines (IL-1β, -6, and -8) and increased mRNA expression of anti-inflammatory cytokines (IL-4 and -10). Overall, the cascade underlying the effect of ANG results in suppression of inflammation.

Possible Homo sapiens genes, matched automatically to the figure's text: TLR4, MYD88, IL4, IL1B
Possible Mus musculus genes, matched automatically to the figure's text: Myd88, Il4, Il1b
